MNXR157949: O antigen group O:55 repeat unit synthesis by glycosyltransferase reactions (lumped)

Reaction: DTDP-3-acetamido-alpha-D-fucose (MNXM1092931) + UDP-N-acetyl-alpha-D-galactosamine (MNXM1100890) + Undecaprenyl diphospho N-acetyl-glucosamine (MNXM1363753) + 2 UDP-alpha-D-glucose (MNXM1364019) = Cytoplasmic O antigen group O:55 repeat unit on undecaprenyl diphosphate carrier (MNXM1094372) + 3 UDP (MNXM1102128) + dTDP (MNXM152)
Not balanced or not checked.
Compounds:
- DTDP-3-acetamido-alpha-D-fucose (MNXM1092931; biggM:dtdpquip3nac)
- UDP-N-acetyl-alpha-D-galactosamine (MNXM1100890; chebi:67138), C17H25N3O17P2, charge -2, SMILES CC(=O)N[C@H]1[C@@H](OP(=O)([O-])OP(=O)([O-])OC[C@H]2O[C@@H](N3C=CC(=O)NC3=O)[C@H](O)[C@@H]2O)O[C@H](CO)[C@H](O)[C@@H]1O
- Undecaprenyl diphospho N-acetyl-glucosamine (MNXM1363753; biggM:unaga), C63H103NO12P2, charge -2, SMILES CC(=O)NC1C(OP(=O)([O-])OP(=O)([O-])OCC=C(C)CCC=C(C)CCC=C(C)CCC=C(C)CCC=C(C)CCC=C(C)CCC=C(C)CCC=C(C)CCC=C(C)CCC=C(C)CCC=C(C)C)OC(CO)C(O)C1O
- UDP-alpha-D-glucose (MNXM1364019; chebi:58885), C15H22N2O17P2, charge -2, SMILES O=C1C=CN([C@@H]2O[C@H](COP(=O)([O-])OP(=O)([O-])O[C@H]3O[C@H](CO)[C@@H](O)[C@H](O)[C@H]3O)[C@@H](O)[C@H]2O)C(=O)N1
- Cytoplasmic O antigen group O:55 repeat unit on undecaprenyl diphosphate carrier (MNXM1094372; biggM:udcdpglcnac_a1_3_galnac_a1_4_glc_b1_6_fuc3nac_b1_3_glc)
- UDP (MNXM1102128; chebi:58223), C9H11N2O12P2, charge -3, SMILES O=C1C=CN([C@@H]2O[C@H](COP(=O)([O-])OP(=O)([O-])[O-])[C@@H](O)[C@H]2O)C(=O)N1
- dTDP (MNXM152; chebi:58369), C10H13N2O11P2, charge -3, SMILES CC1=CN([C@H]2C[C@H](O)[C@@H](COP(=O)([O-])OP(=O)([O-])[O-])O2)C(=O)NC1=O

The same reaction in each source database:
- BiGG GTLOA55 (O antigen group O:55 repeat unit synthesis by glycosyltransferase reactions (lumped)): DTDP C10H13N2O11P2 + 3 UDP C9H11N2O12P2 + Cytoplasmic O antigen group O:55  repeat unit on undecaprenyl diphosphate carrier = 2 UDPglucose + Undecaprenyl diphospho N-acetyl-glucosamine + UDP-N-acetyl-D-galactosamine + DTDP-3-acetamido-alpha-D-fucose
